PEX2: pathway-derived functional interactions
Reactome functional interaction network. Organism: Homo sapiens.

- PEX2 is functionally linked, without direction, to [same complex, shared input] ACAA1, ACOT2, ACOT4, ACOT8, ACOX1, ACOX2, ACOX3, AGPS, AGXT, AMACR, BAAT, CAT, CRAT, CROT, DAO, DDO, DECR2, DHRS4, ECH1, ECI2, EHHADH, EPHX2, GNPAT, GSTK1, HACL1, HAO1, HAO2, HMGCL, HSD17B4, IDE, IDH1, LONP2, MLYCD, MPV17, NOS2, NUDT19, NUDT7, PAOX, PECR, PEX1, PEX19, PEX26, PEX3, PEX5, PEX6, PEX7, PHYH, PIPOX, RPS27A, SCP2, SLC27A2, TYSND1, UBA52, UBB, UBC, UBE2D1, UBE2D2, UBE2D3, ZFAND6.
- PEX2 is functionally linked, without direction, to [same complex] PEX10, PEX12, PEX13, PEX14.